Receptor: Ebp
Organism: Mus musculus
Protein name: 3-beta-hydroxysteroid-Delta(8),Delta(7)-isomerase

Ligands in cell-cell communication lists:
1. Fbn1 (Fibrillin-1): listed by NicheNet v1; predicted